EC 1.4.3.13: protein-lysine 6-oxidase (BRENDA) (part 1 of 5)
Reaction: [protein]-L-lysine + O2 + H2O = [protein]-(S)-2-amino-6-oxohexanoate + NH3 + H2O2
Class: Oxidoreductases > Acting on the CH-NH2 group of donors > With oxygen as acceptor
Synonyms: elastin synthetase, LO, LOR2, LOX, LOX-like 2, LOX-like 3, LOX-like protein, LOX-PP, LOXL, LOXL-2, LOXL1, LOXL1 protein, Loxl2, LOXL2a, Loxl3, LOXL3-sv1, LOXL3a, LOXL3b, LOXL4, LOXL5a, LOXL5b, lysyl oxidase, lysyl oxidase 3, lysyl oxidase homolog 2, lysyl oxidase like 4, lysyl oxidase like-1, lysyl oxidase like-1 protein, lysyl oxidase propetide, lysyl oxidase-like, lysyl oxidase-like 1, lysyl oxidase-like 2, lysyl oxidase-like 2a, lysyl oxidase-like 2b, lysyl oxidase-like 3a, lysyl oxidase-like 3b, lysyl oxidase-like 4, lysyl oxidase-like 5a, lysyl oxidase-like 5b, lysyl oxidase-like protein, lysyl oxidase-like1 protein, lysyl oxidases, More, oxidase-like protein 1, PPLO, protein-6-oxidase, protein-L-lysine:oxygen 6-oxidoreductase, protein-lysine 6-oxidase, RAS excision protein, rDmLOXL-1, WS9-14
KEGG pathways: Biosynthesis of secondary metabolites; Tropane, piperidine and pyridine alkaloid biosynthesis

Protein in Homo sapiens: LOXL3 (P58215) [Mäki 2001]; studied in [Smith-Mungo 1998, BRENDA reference 658190, Bouez 2006, Cenizo 2006, Lee 2006, Polgar 2006, Hayashi 2008, Rodriguez 2008a, Kim 2008, Buchinger 2008, Wu 2007a, Peinado 2008, Kuhlenbaeumer 2007, Shieh 2007, Fong 2007, Akagawa 2007, Hewitt 2008, Weise 2008, Pasutto 2008, Liu 2008, Payne 2007, Postovit 2008, Goeroegh 2007, Oleggini 2007, Sivakumar 2008]; studied in [Mori 2008, Mabuchi 2008, Fuse 2008, Challa 2008, Aragon-Martin 2008, Mossboeck 2008, Laczko 2007, Sakai 2009, Erler 2009, Lopez 2009, Coral 2008, Papachroni 2010, Shieh 2009, Schietke 2010, Hutchinson 2017, Wiel 2013, Smith 2016]; structurally and functionally diverse enzyme forms: lysyl oxidase and 4 LOX-like proteins LOXL, LOXL2, LOXL3, and LOXL4, probably existing splicing variants of LOXL3 [Molnar 2003]; lysyl oxidase LO and several lysyloxidase-like proteins LOXL1-4 [Kagan 2003]; enzyme forms: lysyl oxidase and 4 LOX-like proteins LOXL1, LOXL2, LOXL3, and LOXL4 [Jung 2003]; LOX (P28300) [Bondareva 2009, Saad 2010, Santhanam 2010, Grimsby 2010, Bhuvanasundar 2019]; isoenzymes LOXL, LOXL2, LOXL3, and LOXL4 [Herwald 2010]; LOXL2 (Q9Y4K0) [Xu 2013, Zhang 2018, Kim 2019]; LOXL1 (Q08397) [De Vita 2021]
Reaction and mechanism in Homo sapiens: [protein]-L-lysine + O2 + H2O = [protein]-(S)-2-amino-6-oxohexanoate + NH3 + H2O2 (ping-pong mechanism of 2 half-reactions completing the catalytic cycle, overview) [Kagan 2003]
Natural substrates and products in Homo sapiens: lysyl oxidase gene family. Enzyme seems to be involved in binding and crosslinking to other cell-surface and extracellular-matrix proteins [Mäki 2001]; LOX induced chromatin changes, mechanism via histone deamination [Molnar 2003]; peptidyl-L-lysyl-peptide + O2 + H2O -> peptidyl-allysyl-peptide + NH3 + H2O2 [Molnar 2003, Schietke 2010, Xu 2013, Hutchinson 2017, Wiel 2013, Smith 2016]; peptidyl-L-lysyl-peptide + O2 + H2O -> peptidyl-allysyl-peptide + NH3 + H2O2 (key enzyme in formation of lysine cross-links in side collagen and elastin molecules) [BRENDA reference 658190]; enzyme modifies cellular activity and can function as a messenger shuttling information between the intra- and extracellular compartments, enzyme expression in downregulated in Menkes disease, a disorder of copper transport [Kagan 2003]; peptidyl-L-lysyl-peptide + O2 + H2O -> peptidyl-allysyl-peptide + NH3 + H2O2 (enzyme plays a critical role in the formation and repair of extracellular matrix, formation of cross-links in fibrillar collagen and elastin, only in fibrillar aggregates) [Kagan 2003]; the enzyme forms are differently involved in tumor suppression, cellular senescence, and chemotaxis [Jung 2003]; peptidyl-L-lysyl-peptide + O2 + H2O -> peptidyl-allysyl-peptide + NH3 + H2O2 (substrates are proteins of the extracellular matrix) [Jung 2003]; collagen + H2O + O2 -> allysyl-collagen + NH3 + H2O2 (the enzyme initiates the enzymatic stage of collagen and elastin cross-linking. Lysyl oxidase activity is essential for the integrity maintenance of the dermis and for the homeostasis of the epidermis. The LOX protein plays a role in the skin carcinomas and invasion but not through its enzymatic activity) [Bouez 2006]; elastin + H2O + O2 -> allysyl-elastin + NH3 + H2O2 (the enzyme initiates the enzymatic stage of collagen and elastin cross-linking. Lysyl oxidase activity is essential for the integrity maintenance of the dermis and for the homeostasis of the epidermis. The LOX protein plays a role in the skin carcinomas and invasion but not through its enzymatic activity) [Bouez 2006]; potential role of lysyl oxidase/placental lactogen interactions in breast epithelial cell proliferation and migration [Polgar 2006]; collagen III + O2 + H2O -> allysyl-collagen III + NH3 + H2O2 [Oleggini 2007]; elastin + H2O + O2 -> allysyl-elastin + NH3 + H2O2 [Oleggini 2007]; LOX is an extracellular matrix-remodeling enzyme involved in regulation of tumor metastasis [Sakai 2009]
Natural substrates and products in Homo sapiens: LOX secreted by hypoxic breast tumor cells accumulates at premetastatic sites, crosslinks collagen IV in the basement membrane, and is essential for CD11b+ myeloid cell recruitment. LOX inhibition prevents CD11b+ cell recruitment and metastatic growth. CD11b+ cells and LOX also colocalize in biopsies of human metastases, detailed overview [Erler 2009]; LOX is a copper-dependent amine oxidase that initiates the covalent cross-linking of collagen and elastin side chains and thereby contributes to extracellular matrix integrity [Coral 2008]; [collagen]-L-lysine + O2 + H2O -> [collagen]-(S)-2-amino-6-oxohexanoate + NH3 + H2O2 [Bhuvanasundar 2019]; [collagen]-L-lysine + O2 + H2O -> [collagen]-(S)-2-amino-6-oxohexanoate + NH3 + H2O2 (the enzyme catalyzes the oxidative deamination of lysine residues of extracellular matrix proteins such as elastins and collagens and generate aldehyde groups. The oxidative deamination of lysine represents the foundational step for the cross-linking of elastin and collagen and thus is crucial for modeling of extracellular matrix) [Zhang 2018]; [elastin]-L-lysine + O2 + H2O -> [elastin]-(S)-2-amino-6-oxohexanoate + NH3 + H2O2 (the enzyme catalyzes the oxidative deamination of lysine residues of extracellular matrix proteins such as elastins and collagens and generate aldehyde groups. The oxidative deamination of lysine represents the foundational step for the cross-linking of elastin and collagen and thus is crucial for modeling of extracellular matrix) [Zhang 2018]
Substrates and products in Homo sapiens: lysyl oxidase and 4 LOX-like proteins LOXL, LOXL2, LOXL3, and LOXL4 all contain a cytokine receptor-like domain [Molnar 2003, Jung 2003]; histone H1 + O2 + H2O -> ? (recombinant mature LOX and C-terminally deleted enzyme) [BRENDA reference 658190]; histone H2 + O2 + H2O -> ? (recombinant mature LOX and C-terminally deleted enzyme) [BRENDA reference 658190]; peptidyl-L-lysyl-peptide + O2 + H2O -> peptidyl-allysyl-peptide + NH3 + H2O2 (in collagen and elastin fibrills) [BRENDA reference 658190]; histone H1 + O2 + H2O -> ? (L-lysine residues in histone H1) [Kagan 2003]; enzyme contains a cytokine receptor domain, substrate specificity, preference for the L-lysine residues in the sequence N-acetyl-(Gly)4-Glu-Lys-(Gly)5-amide, enzyme is tightly associated to the substrates in connective tissue [Kagan 2003]; n-alkylamine + O2 + H2O -> aldehyde + NH3 + H2O2 (synthetic substrates) [Kagan 2003]; peptidyl-L-lysyl-peptide + O2 + H2O -> peptidyl-allysyl-peptide + NH3 + H2O2 (in a variatey of basic globular proteins; product: i.e. peptidyl-L-alpha-aminoadipic-delta-semialdehyde) [Kagan 2003]; benzylamine + O2 + H2O -> benzaldehyde + NH3 + H2O2 [Jung 2003, Wiel 2013]; collagen + O2 + H2O -> ? (collagen type I, II, III, IV, VI, VIII and X) [Lee 2006]; elastin + O2 + H2O -> ? [Lee 2006]; LOXL3 encodes two variants, LOXL3 and LOXL3-sv1, both of which function as amine oxidases with distinct tissue and substrate specificities [Lee 2006]; peptidyl-L-lysyl-peptide + O2 + H2O -> peptidyl-allysyl-peptide + NH3 + H2O2 [Rodriguez 2008a, Hewitt 2008, Payne 2007, Goeroegh 2007, Hutchinson 2017]; catalyzes the cross-linking of collagens or elastin in the extracellular compartment, thereby regulating the tensile strength of tissues [Payne 2007]; purifiedLOXreadily oxidizes peptidyl lysines in basic globular proteins with isoelectric points greater than pH 8, whereas no oxidation is detected in neutral or acidic proteins with isoelectric points less than pH 8 [Payne 2007]; dichlorodihydrofluorescein diacetate + O2 + H2O -> ? + NH3 + H2O2 [Postovit 2008]; collagen III + O2 + H2O -> allysyl-collagen III + NH3 + H2O2 [Oleggini 2007]; elastin + H2O + O2 -> allysyl-elastin + NH3 + H2O2 [Oleggini 2007]; tropoelastin + ? -> ? (LOXL1 catalyzes the polymerization of tropoelastin) [Mossboeck 2008]; 1,5-diaminopentane + O2 + H2O -> ? + NH3 + H2O2 [Laczko 2007, Bhuvanasundar 2019]; apparent lysyl oxidase isozymes contain a highly conserved LOX active site sequence in the nuclei of PC12 cells [Saad 2010]
Substrates and products in Homo sapiens: enzymatic activity is assayed using a peroxide-coupled assay and the nonpeptidyl substrate 1,5-diaminopentane producing the corresponding aldehyde [Herwald 2010]; tropoelastin + H2O + O2 -> ? [Xu 2013]; peptidyl-L-lysyl-peptide + O2 + H2O -> peptidyl-L-allysyl-peptide + NH3 + H2O2 [Grimsby 2010]; 1,5-diaminopentane + O2 + H2O -> ? [Smith 2016]
Cofactors in Homo sapiens: lysyltyrosyl quinone [Mäki 2001, Smith-Mungo 1998]; quinone (lysyl oxidase and 4 LOX-like proteins LOXL, LOXL2, LOXL3, and LOXL4 all contain conserved lysyl and tyrosyl residues that may contribute to quinone cofactor formation) [Molnar 2003]; enzyme contains a cross-linked quinone, cross-linking via lysyl- and tyrosyl residues [BRENDA reference 658190]; lysyl-tyrosyl quinone (essential LTQ cofactor, a unique carbonyl cofactor forming an intramolecular covalent bond, structure overview) [Kagan 2003]; lysyl-tyrosyl-quinone (LOX, LOXL1, LOXL2, LOXL3, and LOXL4 contain binding residues) [Jung 2003]; lysyl-tyrosyl-quinone [Hewitt 2008, Payne 2007, Goeroegh 2007, Oleggini 2007]; lysyl-tyrosyl quinone [Schietke 2010, Grimsby 2010]; lysyl-tyrosyl quinone (Lys-653 and Tyr-689 are the precursor residues for the lysyl-tyrosyl quinone cofactor of the enzyme) [Xu 2013]
Metals and ions in Homo sapiens: Cu2+ (copper-binding and -dependent) [Mäki 2001, Smith-Mungo 1998]; Cu2+ (lysyl oxidase and LOX-like proteins LOXL, LOXL2, LOXL3, and LOXL4) [Molnar 2003]; Cu2+ (enzyme has a copper-binding domain, copper-cofactor is required, tightly bound at the active site, may play a conformational role in the initial half-reaction) [Kagan 2003]; Cu2+ (dependent on, copper-binding domain in LOX, LOXL1, LOXL2, LOXL3, and LOXL4) [Jung 2003]; Cu2+ (copper-activated enzyme) [Shieh 2007]; Cu2+ (copper-containing enzyme) [Akagawa 2007]; Cu2+ (essential) [Payne 2007]; Cu2+ (dependent) [Postovit 2008]; Cu2+ (LOX is copper-dependent) [Coral 2008]; Cu2+ (activates, dependent on) [Shieh 2009]; Cu2+ (dependent on, copper concentration is 0.0052 mM corresponding to 19.3%) [Herwald 2010]; Cu2+ (dependent on) [Smith 2016]; Cu2+ (copper loading activates hLOXL2 and supports lysyl tyrosylquinone formation) [Zhang 2018]
Activators (+) in Homo sapiens: transforming growth factor-beta1 (fibrogenic cytokine, strongly promotes enzyme expression in fibroblasts of neonatal rat lung, human embryos and rat vascular smooth muscle cells) [Smith-Mungo 1998]; transforming growth factor-beta1 (2 ng/ml upregulates LOXL4 expression) [Kim 2008]; suramin (0.15 mM, upregulates LOX expression) [Buchinger 2008]; areca nut extract (up-regulates LOX expression) [Shieh 2007]; 5-aza-deoxycytidine (activates LOXL2 gene expression) [Fong 2007]; hypoxia inducible factor-1 (hypoxia-induced LOX expression is partially mediated by hypoxia inducible factor-1) [Postovit 2008]; hypoxia/reoxygenation drives poorly invasive breast cancer cells toward a more aggressive phenotype by up-regulating LOX expression and catalytic activity [Postovit 2008]; LOX regulates also the promoter of elastin und collagen III, treatment with tumor growth factor-beta1 and CTGF abolishes completely the activation induced by LOX [Oleggini 2007]; the transcriptional level of LOX is significantly upregulated in dilated cardiomyopathy hearts [Sivakumar 2008]; active LOX promotes focal adhesion kinase activation and invasive/migratory behaviour of astrocytes [Laczko 2007]
Inhibitors (-) in Homo sapiens: beta-aminopropionitrile (selective inhibition of mammalian LOX) [Molnar 2003]; beta-aminopropionitrile (inhibition of active recombinant LOX, LOXL1, and LOXL2, specific) [Jung 2003]; TNFalpha (TNFalpha decreases LOX mRNA levels in endothelial cells in a dose- and time-dependent manner (2fold at 1 ng/ml and maximum at 2.5 ng/ml) and decreases endothelial LOX enzymatic activity) [Rodriguez 2008a]; LOXL4 suppresses the expression of laminins and alpha3 integrin and the activity of matrix metalloproteinase-2 [Kim 2008]; beta-aminopropionitrile (irreversible, competitive inhibitor) [Payne 2007]; beta-aminopropionitrile (0.1-0.3 mM, specific inhibitor) [Postovit 2008]; 3-aminopropanenitrile irreversible LOX inhibitor [Oleggini 2007]; beta-aminopropionitrile (0.5 mM) [Laczko 2007]; 2-Aminopropionitrile (i.e. BAPN, is an irreversible inhibitor of LOX, involved in regulating the metastatic colonization potential of the human breast cancer cell line MDAMB-231) [Bondareva 2009]; beta-aminopropionitrile (a specific lysyl oxidase inhibitor, diminishes the metastatic colonization potential of circulating breast cancer cells, detailed overview) [Bondareva 2009]; beta-aminopropionitrile (a highly specific lysyl oxidase inhibitor that reportedly blocks LOX inhibition of Ras-induced oocyte maturation) [Saad 2010]; beta-aminopropionitrile (a specific LOX inhibitor) [Santhanam 2010]; beta-aminopropionitrile (LOX activity is inhibited by 0.5 mM and above concentrations) [Herwald 2010]; (2-chloropyridin-4-yl)methanamine [Hutchinson 2017]; 1-(2-chloropyridin-4-yl)methanamine [Hutchinson 2017]; 1-(2-fluoropyridin-4-yl)methanamine [Hutchinson 2017]; 1-(2-methoxypyridin-4-yl)methanamine [Hutchinson 2017]; 1-(2-phenoxypyridin-4-yl)methanamine [Hutchinson 2017]; 1-(3-fluoropyridin-4-yl)methanamine [Hutchinson 2017]; 1-(4-fluorophenyl)methanamine [Hutchinson 2017]; 1-(4-methoxyphenyl)methanamine [Hutchinson 2017]; 1-(4-nitrophenyl)methanamine [Hutchinson 2017]; 1-(pyridin-4-yl)methanamine [Hutchinson 2017]; 1-(quinolin-4-yl)methanamine [Hutchinson 2017]; 1-([2,3'-bipyridin]-4-yl)methanamine [Hutchinson 2017]; 1-phenylmethanamine [Hutchinson 2017]; 1-[2-(1H-imidazol-1-yl)pyridin-4-yl]methanamine [Hutchinson 2017]; 1-[2-(trifluoromethyl)pyridin-4-yl]methanamine [Hutchinson 2017]; 1-[3-(hydrazinylmethyl)phenyl]methanamine [Hutchinson 2017]; 1-[4-(1,3-thiazol-2-yl)phenyl]methanamine [Hutchinson 2017]; 1-[4-(hydrazinylmethyl)phenyl]methanamine [Hutchinson 2017]
Inhibitors (-) in Homo sapiens: 1-[5-(trifluoromethyl)[2,3'-bipyridin]-4-yl]methanamine [Hutchinson 2017]; 2-(pyridin-4-yl)ethan-1-amine [Hutchinson 2017]; 2-phenylcyclopropan-1-amine [Hutchinson 2017]; 2-phenylethan-1-amine [Hutchinson 2017]; 3-aminopropanenitrile [Hutchinson 2017]; 4-(aminomethyl)aniline [Hutchinson 2017]; 4-(aminomethyl)benzonitrile [Hutchinson 2017]; beta-aminopropionitrile [Hutchinson 2017, Wiel 2013]; methyl 3-(aminomethyl)benzoate [Hutchinson 2017]; methyl 4-(aminomethyl)benzoate [Hutchinson 2017]; beta-aminopropionitrile (complete inhibition at 0.5 mM) [Smith 2016]; phenylhydrazine [Smith 2016]; beta-aminopropionitrile (0.4 mM, 20% inhibition) [Bhuvanasundar 2019]; homocysteine (0.03 mM, up to 50% inhibition) [Bhuvanasundar 2019]
KM in Homo sapiens: kinetics of the interaction with elastin and histones for recombinant mature enzyme and C-terminally deleted enzyme form [BRENDA reference 658190]; kinetic mechanism [Kagan 2003]; 0.373 mM for 1,5-Diaminopentane (pH 8.2, temperature not specified in the publication) [Bhuvanasundar 2019]
kcat in Homo sapiens: 7290 s-1 for 1,5-Diaminopentane (pH 8.2, temperature not specified in the publication) [Bhuvanasundar 2019]
Specific activity in Homo sapiens: 0.054 µmol/min/mg (recombinant His-tagged LOXL1, substrate benzylamine) [Jung 2003]; 0.097 µmol/min/mg (recombinant His-tagged LOX, substrate benzylamine) [Jung 2003]; 0.15 µmol/min/mg (recombinant His-tagged LOXL2, substrate benzylamine) [Jung 2003]; 0.2 µmol/min/mg (about, retina) [Coral 2008]; 0.4 µmol/min/mg (about, lens) [Coral 2008]; 1.1 µmol/min/mg (about, iris/ciliary body) [Coral 2008]; 1.2 µmol/min/mg (about, vitreous ocular tissue) [Coral 2008]; 0.31 µmol/min/mg (purified recombinant enzyme, pH not specified in the publication, 37°C) [Herwald 2010]
Function in Homo sapiens: physiological function (overall survival rates of the patients with esophageal squamous cell carcinoma with high LOX expression are significantly lower than those of the patients with esophageal squamous cell carcinoma with low LOX expression) [Sakai 2009]; malfunction (the enzyme regulates collagen cross-linking, which is increased in heart failure patients compared with healthy hearts. Enzyme overexpression is associated with enhanced collagen cross-linking in the failing human heart. Ability of torasemide to correct both lysyl oxidase overexpression and enhanced collagen cross-linking) [Lopez 2009]; physiological function (the enzyme regulates collagen cross-linking) [Lopez 2009]; malfunction (reduced enzyme expression is involved in the vitreous of proliferative diabetic retinopathy, PDR, and rhegmatogenous retinal detachment, RRD) [Coral 2008]; physiological function (LOX cross-links the side chain of collagen and elastin and thereby contributes to extracellular matrix integrity) [Coral 2008]; malfunction (excess collagen deposition in ovarian stroma in polycystic ovary syndrome involves increased enzyme activity due to stimulation by advenced glycation end products) [Papachroni 2010]; physiological function (the enzyme is involved n collagen synthesis. It catalyzes the collagen and elastin cross-linking and plays an essential role in coordinating the control of ovarian extracellular matrix during ovarian follicle development, overview) [Papachroni 2010]; malfunction (association between enzyme polymorphisms and oral submucous fibrosis in older male areca chewers) [Shieh 2009]; physiological function (LOX is a copper-activated enzyme critical for collagen cross-linking and organization of extracellular matrix) [Shieh 2009]; lysyl oxidase inhibitor, beta-aminopropionitrile, diminishes the metastatic colonization potential of circulating breast cancer cells, detailed overview. LOX inhibition might be useful in metastasis prevention [Bondareva 2009]; physiological function (the extracellular matrix remodeling enzyme has a role in promoting breast cancer cell motility and invasiveness. LOX activity is required during extravasation and/or initial tissue colonization by circulating MDA-MB-231 cells, metastasis model and drug administration study in mice, overview) [Bondareva 2009]; LOX expression opposes the effect of mutationally activated Ras, which is present in about 30% of human cancers. Proliferating cells dramatically increase their nuclear protein content when exposed to beta-aminopropionitrile, a highly specific lysyl oxidase inhibitor that reportedly blocks LOX inhibition of Ras-induced oocyte maturation [Saad 2010]
Function in Homo sapiens: physiological function (LOX is the principal enzyme involved in crosslinking of collagen. Nuclear lysyl oxidase probably regulates nuclear growth, and thereby modulates cell proliferation, overview) [Saad 2010]; LOX is a hypoxia-inducible amine oxidase, the activity of which enhances breast cancer cell invasion in vitro and in vivo. Specific inhibition of LOX activity by beta-aminopropionitrile or small interfering RNA decreased the invasiveness of T-47D and MCF-7 breast cancer cells attenuated for Pdcd4 function. Tumor suppressor Pdcd4 inhibits breast cancer cell migration and invasion in vitro. Loss of Pdcd4 in human nonmetastatic breast cancer cells increases the expression of lysyl oxidase mRNA [Santhanam 2010]; physiological function (the lysyl oxidases LOX and LOXL2 are necessary and sufficient to repress E-cadherin in hypoxia, thereby inducing epithelial to mesenchymal transition) [Schietke 2010]; physiological function (the enzyme induces epithelial-to-mesenchymal transition, the first step of metastasis/invasion) [Xu 2013]; malfunction (inhibition of lysyl oxidase activity stabilizes oncogenic stress-induced senescence, delays tumorigenesis, and increases survival) [Wiel 2013]; physiological function (the enzyme participates in primary tumor growth by directly impacting the senescence stability) [Wiel 2013]; drug target (the enzyme is a promising therapeutic target for the progression of cancer and fibrosis) [Bhuvanasundar 2019]; physiological function (the enzyme catalyzes the oxidative deamination of lysine residues of extracellular matrix proteins such as elastins and collagens and generate aldehyde groups. The oxidative deamination of lysine represents the foundational step for the cross-linking of elastin and collagen and thus is crucial for modeling of extracellular matrix) [Zhang 2018]; metabolism (co-overexpression of specific protein 1 (SP1) and LOXL2 significantly correlates with poor prognosis in patients with pancreatic cancer) [Kim 2019]

References:
[Mäki 2001] Mäki, J.M.; Kivirikko, K.I. Cloning and characterization of a fourth human lysyl oxidase isoenzyme (2001), Biochem. J., 355, 381-387.
[Smith-Mungo 1998] Smith-Mungo, L.I.; Kagan, H.M. Lysyl oxidase: properties, regulation and multiple functions in biology (1998), Matrix Biol., 16, 387-398.
[Molnar 2003] Molnar, J.; Fong, K.S.K.; He, Q.P.; Hayashi, K.; Kim, Y.; Fong, S.F.T.; Fogelgren, B.; Molnarne Szauter, K.; Mink, M.; Csiszar, K. Structural and functional diversity of lysyl oxidase and the LOX-like proteins (2003), Biochim. Biophys. Acta, 1647, 220-224.
[BRENDA reference 658190] BRENDA reference 658190 
[Kagan 2003] Kagan, H.M.; Li, W. Lysyl oxidase: properties, specificity, and biological roles inside and outside of the cell (2003), J. Cell. Biochem., 88, 660-672.
[Jung 2003] Jung, S.T.; Kim, M.S.; Seo, J.Y.; Kim, H.C.; Kim, Y. Purification of enzymatically active human lysyl oxidase and lysyl oxidase-like protein from Escherichia coli inclusion bodies (2003), Protein Expr. Purif., 31, 240-246.
[Bouez 2006] Bouez, C.; Reynaud, C.; Noblesse, E.; Thepot, A.; Gleyzal, C.; Kanitakis, J.; Perrier, E.; Damour, O.; Sommer, P. The lysyl oxidase LOX is absent in basal and squamous cell carcinomas and its knockdown induces an invading phenotype in a skin equivalent model (2006), Clin. Cancer Res., 12, 1463-1469.
[Cenizo 2006] Cenizo, V.; Andre, V.; Reymermier, C.; Sommer, P.; Damour, O.; Perrier, E. LOXL as a target to increase the elastin content in adult skin: a dill extract induces the LOXL gene expression (2006), Exp. Dermatol., 15, 574-581.
[Lee 2006] Lee, J.E.; Kim, Y. A tissue-specific variant of the human lysyl oxidase-like protein 3 (LOXL3) functions as an amine oxidase with substrate specificity (2006), J. Biol. Chem., 281, 37282-37290.
[Polgar 2006] Polgar, N.; Fogelgren, B.; Shipley, J.M.; Csiszar, K. Lysyl oxidase interacts with hormone placental lactogen and synergistically promotes breast epithelial cell proliferation and migration (2006), J. Biol. Chem., 282, 3262-3272.
[Hayashi 2008] Hayashi, H.; Gotoh, N.; Ueda, Y.; Nakanishi, H.; Yoshimura, N. Lysyl oxidase-like 1 polymorphisms and exfoliation syndrome in the Japanese population (2008), Am. J. Ophthalmol., 145, 582-585.
[Rodriguez 2008a] Rodriguez, C.; Alcudia, J.F.; Martinez-Gonzalez, J.; Raposo, B.; Navarro, M.A.; Badimon, L. Lysyl oxidase (LOX) down-regulation by TNFalpha: a new mechanism underlying TNFalpha-induced endothelial dysfunction (2008), Atherosclerosis, 196, 558-564.
[Kim 2008] Kim, D.J.; Lee, D.C.; Yang, S.J.; Lee, J.J.; Bae, E.M.; Kim, D.M.; Min, S.H.; Kim, S.J.; Kang, D.C.; Sang, B.C.; Myung, P.K.; Park, K.C.; Yeom, Y.I. Lysyl oxidase like 4, a novel target gene of TGF-beta1 signaling, can negatively regulate TGF-beta1-induced cell motility in PLC/PRF/5 hepatoma cells (2008), Biochem. Biophys. Res. Commun., 373, 521-527.
[Buchinger 2008] Buchinger, B.; Spitzer, S.; Karlic, H.; Klaushofer, K.; Varga, F. Lysyl oxidase (LOX) mRNA expression and genes of the differentiated osteoblastic phenotype are upregulated in human osteosarcoma cells by suramin (2008), Cancer Lett., 265, 45-54.
[Wu 2007a] Wu, G.; Guo, Z.; Chang, X.; Kim, M.S.; Nagpal, J.K.; Liu, J.; Maki, J.M.; Kivirikko, K.I.; Ethier, S.P.; Trink, B.; Sidransky, D. LOXL1 and LOXL4 are epigenetically silenced and can inhibit ras/extracellular signal-regulated kinase signaling pathway in human bladder cancer (2007), Cancer Res., 67, 4123-4129.
[Peinado 2008] Peinado, H.; Moreno-Bueno, G.; Hardisson, D.; Perez-Gomez, E.; Santos, V.; Mendiola, M.; de Diego, J.I.; Nistal, M.; Quintanilla, M.; Portillo, F.; Cano, A. Lysyl oxidase-like 2 as a new poor prognosis marker of squamous cell carcinomas (2008), Cancer Res., 68, 4541-4550.
[Kuhlenbaeumer 2007] Kuhlenbaeumer, G.; Friedrichs, F.; Kis, B.; Berlit, P.; Maintz, D.; Nassenstein, I.; Nabavi, D.; Dittrich, R.; Stoll, M.; Ringelstein, B. Association between single nucleotide polymorphisms in the lysyl oxidase-like 1 gene and spontaneous cervical artery dissection (2007), Cerebrovasc. Dis., 24, 343-348.
[Shieh 2007] Shieh, T.M.; Lin, S.C.; Liu, C.J.; Chang, S.S.; Ku, T.H.; Chang, K.W. Association of expression aberrances and genetic polymorphisms of lysyl oxidase with areca-associated oral tumorigenesis (2007), Clin. Cancer Res., 13, 4378-4385.
[Fong 2007] Fong, S.F.; Dietzsch, E.; Fong, K.S.; Hollosi, P.; Asuncion, L.; He, Q.; Parker, M.I.; Csiszar, K. Lysyl oxidase-like 2 expression is increased in colon and esophageal tumors and associated with less differentiated colon tumors (2007), Genes Chromosomes Cancer, 46, 644-655.
[Akagawa 2007] Akagawa, H.; Narita, A.; Yamada, H.; Tajima, A.; Krischek, B.; Kasuya, H.; Hori, T.; Kubota, M.; Saeki, N.; Hata, A.; Mizutani, T.; Inoue, I. Systematic screening of lysyl oxidase-like (LOXL) family genes demonstrates that LOXL2 is a susceptibility gene to intracranial aneurysms (2007), Hum. Genet., 121, 377-387.
[Hewitt 2008] Hewitt, A.W.; Sharma, S.; Burdon, K.P.; Wang, J.J.; Baird, P.N.; Dimasi, D.P.; Mackey, D.A.; Mitchell, P.; Craig, J.E. Ancestral LOXL1 variants are associated with pseudoexfoliation in Caucasian Australians but with markedly lower penetrance than in Nordic people (2008), Hum. Mol. Genet., 17, 710-716.
[Weise 2008] Weise, J.B.; Csiszar, K.; Gottschlich, S.; Hoffmann, M.; Schmidt, A.; Weingartz, U.; Adamzik, I.; Heiser, A.; Kabelitz, D.; Ambrosch, P.; Goeroegh, T. Vaccination strategy to target lysyl oxidase-like 4 in dendritic cell based immunotherapy for head and neck cancer (2008), Int. J. Oncol., 32, 317-322.
[Pasutto 2008] Pasutto, F.; Krumbiegel, M.; Mardin, C.Y.; Paoli, D.; Laemmer, R.; Weber, B.H.; Kruse, F.E.; Schloetzer-Schrehardt, U.; Reis, A. Association of LOXL1 common sequence variants in German and Italian patients with pseudoexfoliation syndrome and pseudoexfoliation glaucoma (2008), Invest. Ophthalmol. Vis. Sci., 49, 1459-1463.
[Liu 2008] Liu, Y.; Schmidt, S.; Qin, X.; Gibson, J.; Hutchins, K.; Santiago-Turla, C.; Wiggs, J.L.; Budenz, D.L.; Akafo, S.; Challa, P.; Herndon, L.W.; Hauser, M.A.; Allingham, R.R. Lack of association between LOXL1 variants and primary open-angle glaucoma in three different populations (2008), Invest. Ophthalmol. Vis. Sci., 49, 3465-3468.
[Payne 2007] Payne, S.L.; Hendrix, M.J.; Kirschmann, D.A. Paradoxical roles for lysyl oxidases in cancer - a prospect (2007), J. Cell. Biochem., 101, 1338-1354.
[Postovit 2008] Postovit, L.M.; Abbott, D.E.; Payne, S.L.; Wheaton, W.W.; Margaryan, N.V.; Sullivan, R.; Jansen, M.K.; Csiszar, K.; Hendrix, M.J.; Kirschmann, D.A. Hypoxia/reoxygenation: a dynamic regulator of lysyl oxidase-facilitated breast cancer migration (2008), J. Cell. Biochem., 103, 1369-1378.
[Goeroegh 2007] Goeroegh, T.; Weise, J.B.; Holtmeier, C.; Rudolph, P.; Hedderich, J.; Gottschlich, S.; Hoffmann, M.; Ambrosch, P.; Csiszar, K. Selective upregulation and amplification of the lysyl oxidase like-4 (LOXL4) gene in head and neck squamous cell carcinoma (2007), J. Pathol., 212, 74-82.
[Oleggini 2007] Oleggini, R.; Gastaldo, N.; Di Donato, A. Regulation of elastin promoter by lysyl oxidase and growth factors: cross control of lysyl oxidase on TGF-beta1 effects (2007), Matrix Biol., 26, 494-505.
[Sivakumar 2008] Sivakumar, P.; Gupta, S.; Sarkar, S.; Sen, S. Upregulation of lysyl oxidase and MMPs during cardiac remodeling in human dilated cardiomyopathy (2008), Mol. Cell. Biochem., 307, 159-167.
[Mori 2008] Mori, K.; Imai, K.; Matsuda, A.; Ikeda, Y.; Naruse, S.; Hitora-Takeshita, H.; Nakano, M.; Taniguchi, T.; Omi, N.; Tashiro, K.; Kinoshita, S. LOXL1 genetic polymorphisms are associated with exfoliation glaucoma in the Japanese population (2008), Mol. Vis., 14, 1037-1040.
[Mabuchi 2008] Mabuchi, F.; Sakurada, Y.; Kashiwagi, K.; Yamagata, Z.; Iijima, H.; Tsukahara, S. Lysyl oxidase-like 1 gene polymorphisms in Japanese patients with primary open angle glaucoma and exfoliation syndrome (2008), Mol. Vis., 14, 1303-1308.
[Fuse 2008] Fuse, N.; Miyazawa, A.; Nakazawa, T.; Mengkegale, M.; Otomo, T.; Nishida, K. Evaluation of LOXL1 polymorphisms in eyes with exfoliation glaucoma in Japanese (2008), Mol. Vis., 14, 1338-1343.
[Challa 2008] Challa, P.; Schmidt, S.; Liu, Y.; Qin, X.; Vann, R.R.; Gonzalez, P.; Allingham, R.R.; Hauser, M.A. Analysis of LOXL1 polymorphisms in a United States population with pseudoexfoliation glaucoma (2008), Mol. Vis., 14, 146-149.
[Aragon-Martin 2008] Aragon-Martin, J.A.; Ritch, R.; Liebmann, J.; OBrien, C.; Blaaow, K.; Mercieca, F.; Spiteri, A.; Cobb, C.J.; Damji, K.F.; Tarkkanen, A.; Rezaie, T.; Child, A.H.; Sarfarazi, M. Evaluation of LOXL1 gene polymorphisms in exfoliation syndrome and exfoliation glaucoma (2008), Mol. Vis., 14, 533-541.
[Mossboeck 2008] Mossboeck, G.; Renner, W.; Faschinger, C.; Schmut, O.; Wedrich, A.; Weger, M. Lysyl oxidase-like protein 1 (LOXL1) gene polymorphisms and exfoliation glaucoma in a Central European population (2008), Mol. Vis., 14, 857-861.
[Laczko 2007] Laczko, R.; Szauter, K.M.; Jansen, M.K.; Hollosi, P.; Muranyi, M.; Molnar, J.; Fong, K.S.; Hinek, A.; Csiszar, K. Active lysyl oxidase (LOX) correlates with focal adhesion kinase (FAK)/paxillin activation and migration in invasive astrocytes (2007), Neuropathol. Appl. Neurobiol., 33, 631-643.
[Sakai 2009] Sakai, M.; Kato, H.; Sano, A.; Tanaka, N.; Inose, T.; Kimura, H.; Sohda, M.; Nakajima, M.; Kuwano, H. Expression of lysyl oxidase is correlated with lymph node metastasis and poor prognosis in esophageal squamous cell carcinoma (2009), Ann. Surg. Oncol., 16, 2494-2501.
[Erler 2009] Erler, J.T.; Bennewith, K.L.; Cox, T.R.; Lang, G.; Bird, D.; Koong, A.; Le, Q.T.; Giaccia, A.J. Hypoxia-induced lysyl oxidase is a critical mediator of bone marrow cell recruitment to form the premetastatic niche (2009), Cancer Cell, 15, 35-44.
[Lopez 2009] Lopez, B.; Querejeta, R.; Gonzalez, A.; Beaumont, J.; Larman, M.; Diez, J. Impact of treatment on myocardial lysyl oxidase expression and collagen cross-linking in patients with heart failure (2009), Hypertension, 53, 236-242.
[Coral 2008] Coral, K.; Angayarkanni, N.; Madhavan, J.; Bharathselvi, M.; Ramakrishnan, S.; Nandi, K.; Rishi, P.; Kasinathan, N.; Krishnakumar, S. Lysyl oxidase activity in the ocular tissues and the role of LOX in proliferative diabetic retinopathy and rhegmatogenous retinal detachment (2008), Invest. Ophthalmol. Vis. Sci., 49, 4746-4752.
[Papachroni 2010] Papachroni, K.K.; Piperi, C.; Levidou, G.; Korkolopoulou, P.; Pawelczyk, L.; Diamanti-Kandarakis, E.; Papavassiliou, A.G. Lysyl oxidase interacts with AGEs signaling to modulate collagen synthesis in polycystic ovarian tissue (2010), J. Cell. Mol. Med., 14, 2460-2469.
[Shieh 2009] Shieh, T.M.; Tu, H.F.; Ku, T.H.; Chang, S.S.; Chang, K.W.; Liu, C.J. Association between lysyl oxidase polymorphisms and oral submucous fibrosis in older male areca chewers (2009), J. Oral Pathol. Med., 38, 109-113.
[Bondareva 2009] Bondareva, A.; Downey, C.M.; Ayres, F.; Liu, W.; Boyd, S.K.; Hallgrimsson, B.; Jirik, F.R. The lysyl oxidase inhibitor, beta-aminopropionitrile, diminishes the metastatic colonization potential of circulating breast cancer cells (2009), PLoS ONE, 4, e5620.
[Saad 2010] Saad, F.A.; Torres, M.; Wang, H.; Graham, L. Intracellular lysyl oxidase: effect of a specific inhibitor on nuclear mass in proliferating cells (2010), Biochem. Biophys. Res. Commun., 396, 944-949.
[Santhanam 2010] Santhanam, A.N.; Baker, A.R.; Hegamyer, G.; Kirschmann, D.A.; Colburn, N.H. Pdcd4 repression of lysyl oxidase inhibits hypoxia-induced breast cancer cell invasion (2010), Oncogene, 29, 3921-3932.
[Herwald 2010] Herwald, S.E.; Greenaway, F.T.; Lopez, K.M. Purification of high yields of catalytically active lysyl oxidase directly from Escherichia coli cell culture (2010), Protein Expr. Purif., 74, 116-121.
[Schietke 2010] Schietke, R.; Warnecke, C.; Wacker, I.; Sch๖del, J.; Mole, D.; Campean, V.; Amann, K.; Goppelt-Struebe, M.; Behrens, J.; Eckardt, K.; Wiesener, M. The lysyl oxidases LOX and LOXL2 are necessary and sufficient to repress E-cadherin in hypoxia: Insights into cellular transformation processes mediated by HIF-1 (2010), J. Biol. Chem., 285, 6658-6669.
[Xu 2013] Xu, L.; Go, E.P.; Finney, J.; Moon, H.; Lantz, M.; Rebecchi, K.; Desaire, H.; Mure, M. Post-translational modifications of recombinant human lysyl oxidase-like 2 (rhLOXL2) secreted from Drosophila S2 cells (2013), J. Biol. Chem., 288, 5357-5363.
[Grimsby 2010] Grimsby, J.L.; Lucero, H.A.; Trackman, P.C.; Ravid, K.; Kagan, H.M. Role of lysyl oxidase propeptide in secretion and enzyme activity (2010), J. Cell. Biochem., 111, 1231-1243.
[Hutchinson 2017] Hutchinson, J.H.; Rowbottom, M.W.; Lonergan, D.; Darlington, J.; Prodanovich, P.; King, C.D.; Evans, J.F.; Bain, G. Small molecule lysyl oxidase-like 2 (LOXL2) inhibitors the identification of an inhibitor selective for LOXL2 over LOX (2017), ACS Med. Chem. Lett., 8, 423-427 .
[Wiel 2013] Wiel, C.; Augert, A.; Vincent, D.F.; Gitenay, D.; Vindrieux, D.; Le Calve, B.; Arfi, V.; Lallet-Daher, H.; Reynaud, C.; Treilleux, I.; Bartholin, L.; Lelievre, E.; Bernard, D. Lysyl oxidase activity regulates oncogenic stress response and tumorigenesis (2013), Cell Death Dis., 4, e855 .
[Smith 2016] Smith, M.A.; Gonzalez, J.; Hussain, A.; Oldfield, R.N.; Johnston, K.A.; Lopez, K.M. Overexpression of soluble recombinant human lysyl oxidase by using solubility tags effects on activity and solubility (2016), Enzyme Res., 2016, 5098985 .
[Bhuvanasundar 2019] Bhuvanasundar, R.; Ragavachetty, N.; Singh, N.; Coral, K.; Deepa, P.; Sulochana, K. Expression, purification and characterization of a biologically active and thermally stable human lysyl oxidase (2019), Indian J. Biochem. Biophys., 56, 105-116 .
[Zhang 2018] Zhang, X.; Wang, Q.; Wu, J.; Wang, J.; Shi, Y.; Liu, M. Crystal structure of human lysyl oxidase-like 2 (hLOXL2) in a precursor state (2018), Proc. Natl. Acad. Sci. USA, 115, 3828-3833 .
[De Vita 2021] De Vita, A.; Liverani, C.; Molinaro, R.; Martinez, J.O.; Hartman, K.A.; Spadazzi, C.; Miserocchi, G.; Taraballi, F.; Evangelopoulos, M.; Pieri, F.; Bongiovanni, A.; Mercatali, L.; Tasciotti, E.; Ibrahim, T. Lysyl oxidase engineered lipid nanovesicles for the treatment of triple negative breast cancer (2021), Sci. Rep., 11, 5107 .
[Kim 2019] Kim, I.K.; Lee, Y.S.; Kim, H.S.; Dong, S.M.; Park, J.S.; Yoon, D.S. Specific protein 1(SP1) regulates the epithelial-mesenchymal transition via lysyl oxidase-like 2(LOXL2) in pancreatic ductal adenocarcinoma (2019), Sci. Rep., 9, 5933 .